Alkyl-enyl-acyl-gly-P-EtOH-amines (cpd22342) in ModelSEED biochemistry

formula C8H14NO7PR2, charge 0; SMILES */C=C/OC[C@H](COP(=O)([O-])OCC[NH3+])OC(*)=O

Synonyms: a 1-Z-alkenyl-2-acylglycerophosphoethanolamine; a plasmenylethanolamine; alkenylphosphatidylethanolamine (incorrect); an O-1-Z-alk-1-enyl-2-acyl-sn-glycero-3-phosphoethanolamine

MetaCyc Alkyl-enyl-acyl-gly-P-EtOH-amines

Formed in:
- 1-Alkenylglycerophosphoethanolamines + ACYL-COA <=> CoA + Alkyl-enyl-acyl-gly-P-EtOH-amines (rxn17452, EC 2.3.1.121)
- O2 + Alkyl-acyl-gly-P-EtOH-amines + Donor-H2 <=> 2 H2O + Acceptor + Alkyl-enyl-acyl-gly-P-EtOH-amines (rxn20594, EC 1.14.99.19)
- O2 + 2 H+ + 2 FERROCYTOCHROME-B5 + 1-Alkyl-2-acyl-glycerol-P-Etn <=> 2 H2O + Alkyl-enyl-acyl-gly-P-EtOH-amines + 2 FERRICYTOCHROME-B5 (rxn46449)
- H2O + 2 ATP + Donor-H2 + L-1-PHOSPHATIDYL-ETHANOLAMINE <=> 2 ADP + 2 Phosphate + 2 H+ + Acceptor + Alkyl-enyl-acyl-gly-P-EtOH-amines (rxn57772)
Consumed in:
- H2O + Alkyl-enyl-acyl-gly-P-EtOH-amines <=> H+ + Phosphoethanolamine + 1-ALKENYL-2-ACYLGLYCEROL (rxn45038)
- H2O + Alkyl-enyl-acyl-gly-P-EtOH-amines <=> 1-Alkenylglycerophosphoethanolamines + Fatty-Acids (rxn47356)
- Alkyl-enyl-acyl-gly-P-EtOH-amines + a 1-arachidonoyl-2-acyl-sn-glycero-3-phosphocholine <=> H+ + 2-Acylglycero-Phosphocholines + an N-(arachidonoyl)ethanolamine plasmalogen (rxn59699)